5'-4-(fluorosulfonyl)benzoyl-8-azidoadenosine
Bos taurus, Comparative Toxicogenomics Database, MeSH C061559

Interactions in context:
- 5'-4-(fluorosulfonyl)benzoyl-8-azidoadenosine binds to and affects the activity of GLUD1 protein (PMID 2817902)
